# Phagocyte NADPH oxidase complex
Type: complex
Organism: Homo sapiens
Identifier: SIGNOR-C557
Members: CYBA, NCF2, NCF1, RAC1, CYBB, NCF4

Curated causal relations that act on it:
CYBA (Cytochrome b-245 light chain) is a component of Phagocyte NADPH oxidase complex (complex).
  Evidence (PMID 37263099; Homo sapiens): NADPH oxidase is composed of essential protein components in its active state: membranous subunits, including p22-phox and gp91-phox, and cytoplasmic subunits, including p47-phox, p67-phox, p40-phox, and RAC2 (in neutrophils), among which NCF4 encodes the cytoplasmic subunit p40-phox

CYBB (NADPH oxidase 2) is a component of Phagocyte NADPH oxidase complex (complex).
  Evidence (PMID 37263099; Homo sapiens): NADPH oxidase is composed of essential protein components in its active state: membranous subunits, including p22-phox and gp91-phox, and cytoplasmic subunits, including p47-phox, p67-phox, p40-phox, and RAC2 (in neutrophils), among which NCF4 encodes the cytoplasmic subunit p40-phox

NCF1 (Neutrophil cytosol factor 1) is a component of Phagocyte NADPH oxidase complex (complex).
  Evidence (PMID 37263099; Homo sapiens): NADPH oxidase is composed of essential protein components in its active state: membranous subunits, including p22-phox and gp91-phox, and cytoplasmic subunits, including p47-phox, p67-phox, p40-phox, and RAC2 (in neutrophils), among which NCF4 encodes the cytoplasmic subunit p40-phox

NCF2 (Neutrophil cytosol factor 2) is a component of Phagocyte NADPH oxidase complex (complex).
  Evidence (PMID 37263099; Homo sapiens): NADPH oxidase is composed of essential protein components in its active state: membranous subunits, including p22-phox and gp91-phox, and cytoplasmic subunits, including p47-phox, p67-phox, p40-phox, and RAC2 (in neutrophils), among which NCF4 encodes the cytoplasmic subunit p40-phox

NCF4 (Neutrophil cytosol factor 4) is a component of Phagocyte NADPH oxidase complex (complex).
  Evidence (PMID 37263099; Homo sapiens): NADPH oxidase is composed of essential protein components in its active state: membranous subunits, including p22-phox and gp91-phox, and cytoplasmic subunits, including p47-phox, p67-phox, p40-phox, and RAC2 (in neutrophils), among which NCF4 encodes the cytoplasmic subunit p40-phox

RAC1 (Ras-related C3 botulinum toxin substrate 1) is a component of Phagocyte NADPH oxidase complex (complex).
  Evidence (PMID 37263099; Homo sapiens): NADPH oxidase is composed of essential protein components in its active state: membranous subunits, including p22-phox and gp91-phox, and cytoplasmic subunits, including p47-phox, p67-phox, p40-phox, and RAC2 (in neutrophils), among which NCF4 encodes the cytoplasmic subunit p40-phox